Pathway figure: A model for inhibition of capsidiol production by S-carvone
Paper: S-Carvone Suppresses Cellulase-Induced Capsidiol Production in Nicotiana tabacum by Interfering with Protein Isoprenylation. Alexandre Huchelmann, et al. Plant Physiol. 2014 Feb;164(2):935-950. PMC3912117, F9

Caption: A model for inhibition of capsidiol production by S-carvone. The binding of the elicitor to the receptor induces a signaling cascade involving at least one protein modified with a geranylgeranyl moiety. This results in activation of HMGR and EAS transcription and also in the corresponding enzyme activities required for the biosynthesis of capsidiol. Different inhibitors block the biosynthesis of capsidiol. For example, FOS, as an inhibitor of the pathway, blocks the biosynthesis of plastidial ; both MV as well ALD block the -pool used for capsidiol biosynthesis; and S-carvone inhibits the PPTase activity that allows the transfer of the geranylgeranyl group onto the protein involved in the signaling pathway. Ac-CoA, Acetyl coenzyme A; ALD, alendronate; eas, 5-epi-aristolochene synthase; FOS, fosmidomycin; GAP, glyceraldehyde 3-phosphate; hmgr, 3-hydroxy-3-methylglutaryl-CoA reductase; Pyr, pyruvate; R, receptor. [See online article for color version of this figure.]
